Reaction: H(+) [side 1] + ADP [side 1] + LysoPE(18:3(9Z,12Z,15Z)/0:0) [side 2] + phosphate [side 1] = ATP [side 1] + LysoPE(18:3(9Z,12Z,15Z)/0:0) [side 1] + H2O [side 1]
Mass and charge balanced. Transport between compartments.
Compounds:
- H(+) (MNXM1; mnx:PROTON), H, charge 1, SMILES [H+]
- ADP (MNXM40333; chebi:456216), C10H12N5O10P2, charge -3, SMILES NC1=NC=NC2=C1N=CN2[C@@H]1O[C@H](COP(=O)([O-])OP(=O)([O-])[O-])[C@@H](O)[C@H]1O
- LysoPE(18:3(9Z,12Z,15Z)/0:0) (MNXM60815; chebi:177929), C23H42NO7P, charge 0, SMILES CC/C=C\C/C=C\C/C=C\CCCCCCCC(=O)OC[C@@H](O)COP(=O)(O)OCCN
- phosphate (MNXM9; chebi:43474), HO4P, charge -2, SMILES [H]OP(=O)([O-])[O-]
- ATP (MNXM3; chebi:30616), C10H12N5O13P3, charge -4, SMILES NC1=NC=NC2=C1N=CN2[C@@H]1O[C@H](COP(=O)([O-])OP(=O)([O-])OP(=O)([O-])[O-])[C@@H](O)[C@H]1O
- H2O (WATER; mnx:WATER), H2O, charge 0, SMILES [H]O[H]

The same reaction in each source database:
- ModelSEED: H2O [inside] + ATP [inside] + 1-(9Z,12Z,15Z-octadecatrienoyl)-sn-glycero-3-phosphoethanolamine [inside] = ADP [inside] + Phosphate [inside] + H+ [inside] + 1-(9Z,12Z,15Z-octadecatrienoyl)-sn-glycero-3-phosphoethanolamine [outside]

Names: Mg2+-ATPase; 3.6.3.1-RXN.ce.metaexp.CPD-8357_CPD-8357; ATP phosphohydrolase (phospholipid-flipping); aminophospholipid-transporting ATPase; flippase; phospholipid-translocating ATPase
EC numbers: 3.6.3.1 (Transferred entry: 7.6.2.1)
Source identifiers: ModelSEED rxn18290
MetaNetX MNXR174617
